MNXR204242: reaction in the MetaNetX namespace

Reaction: eicosanoyl-CoA (MNXM1103962) + (S)-carnitine (MNXM1105736) = O-eicosanoyl-(R)-carnitine (MNXM1364041) + CoA (MNXM727276)
Mass and charge balanced.

The same reaction in each source database:
- VMH ARACHCPT1: L-Carnitine + arachidyl coenzyme A => Coenzyme A + arachidyl carnitine
- VMH ARACHCPT2: Coenzyme A + arachidyl carnitine => L-Carnitine + arachidyl coenzyme A
- VMH HMR_2838: Coenzyme A + arachidyl carnitine => L-Carnitine + arachidyl coenzyme A
